CYP2F1 (Homo sapiens): relations recorded in Comparative Toxicogenomics Database
This database curates links between chemicals and genes. Its gene-to-gene pairs are inferred by rule, often only because both genes are linked to the same chemical, so the cited papers may not show a direct effect.

CYP2F1 controls consumption of benzene [PMID 11701230, 15122651]; naphthalene [PMID 1974816, 15579107, 28599267]; skatole [PMID 10383923, 20187624, 20795680].
CYP2F1 controls production of 3-methyleneindolenine [PMID 10383923, 20187624].
CYP2F1 has its expression controlled by AHR [PMID 20187624].
CYP2F1 is affected by 17beta-estradiol [PMID 17982697]; 2-palmitoylglycerol [PMID 37199045]; 5-fluorouracil [PMID 16584549]; 8-Br-cAMP [PMID 22079614]; Zinc deficiency [PMID 18356318]; actinomycin D [PMID 20187624]; alpha-naphthoflavone [PMID 20187624]; benzo[a]pyrene [PMID 27901495]; bis(2-ethylhexyl) phthalate [PMID 31163220]; cycloheximide [PMID 20187624]; cylindrospermopsin [PMID 23726867]; gefitinib [PMID 16685379]; parathion [PMID 17982697]; phenobarbital [PMID 15596064, 22258563]; rifampicin [PMID 22258563]; skatole [PMID 20187624]; toluene [PMID 30910524].